PHO81 (SGD:S000003465)
GO-CAM causal activity model. Organism: Saccharomyces cerevisiae S288C.

Annotated activities:
- PHO81 has cyclin-dependent protein serine/threonine kinase inhibitor activity; input cyclin-dependent protein kinase holoenzyme complex; part of cellular response to phosphate starvation [PMID 7939631]
- PHO81 has cyclin-dependent protein serine/threonine kinase inhibitor activity [PMID 11069666]
- PHO81 acts causally upstream of or within pexophagy (part of cellular response to phosphate starvation) [PMID 38316984]
- PHO81 acts in phosphate-containing compound metabolic process [PMID 4570606]
Other statements:
- PHO81 (located in cytoplasm) [PMID 22842922]
- PHO81 (located in cytosol) [PMID 26928762]
- PHO81 (located in nucleus) [PMID 16611745]